MNXR167901: reaction in the MetaNetX namespace

Reaction: (9Z)-octadecenoate (MNXM1364393) + H(+) (MNXM1) + 1-hexadecanoyl-sn-glycero-3-phospho-(1'-sn-glycerol) (MNXM6605) = 1-hexadecanoyl-2-(9Z-octadecenoyl)-sn-glycero-3-phospho-(1'-sn-glycerol) (MNXM739918) + H2O (WATER)
Mass and charge balanced.
Compounds:
- (9Z)-octadecenoate (MNXM1364393; chebi:30823), C18H33O2, charge -1, SMILES CCCCCCCC/C=C\CCCCCCCC(=O)[O-]
- H(+) (MNXM1; mnx:PROTON), H, charge 1, SMILES [H+]
- 1-hexadecanoyl-sn-glycero-3-phospho-(1'-sn-glycerol) (MNXM6605; chebi:75158), C22H44O9P, charge -1, SMILES CCCCCCCCCCCCCCCC(=O)OC[C@@H](O)COP(=O)([O-])OC[C@@H](O)CO
- 1-hexadecanoyl-2-(9Z-octadecenoyl)-sn-glycero-3-phospho-(1'-sn-glycerol) (MNXM739918; chebi:72841), C40H76O10P, charge -1, SMILES CCCCCCCC/C=C\CCCCCCCC(=O)O[C@H](COC(=O)CCCCCCCCCCCCCCC)COP(=O)([O-])OC[C@@H](O)CO
- H2O (WATER; mnx:WATER), H2O, charge 0, SMILES [H]O[H]

The same reaction in each source database:
- Rhea 40919: 1-hexadecanoyl-2-(9Z-octadecenoyl)-sn-glycero-3-phospho-(1'-sn-glycerol) + H2O = 1-hexadecanoyl-sn-glycero-3-phospho-(1'-sn-glycerol) + (9Z)-octadecenoate + H(+)
